JAK1: innate immunity interactions
Curated in InnateDB. Organism: Homo sapiens.

JAK1 physically associates with IL4R (physical association; IL4R DNA). anti bait coimmunoprecipitation, monocyte, PMID 12223527